MNXR167527: reaction in the MetaNetX namespace

Reaction: N-(acetyl)-sphing-4-enine (MNXM1107513) + 1-octadecanoyl-2-(9Z-octadecenoyl)-sn-glycero-3-phosphocholine (MNXM32526) = 1-(9Z-octadecenoyl)-N-(acetyl)-sphing-4-enine (MNXM145609) + 1-octadecanoyl-sn-glycero-3-phosphocholine (MNXM734086)
Mass and charge balanced.
Compounds:
- N-(acetyl)-sphing-4-enine (MNXM1107513; chebi:46979), C20H39NO3, charge 0, SMILES CCCCCCCCCCCCC/C=C/[C@@H](O)[C@H](CO)NC(C)=O
- 1-octadecanoyl-2-(9Z-octadecenoyl)-sn-glycero-3-phosphocholine (MNXM32526; chebi:75034), C44H86NO8P, charge 0, SMILES CCCCCCCC/C=C\CCCCCCCC(=O)O[C@H](COC(=O)CCCCCCCCCCCCCCCCC)COP(=O)([O-])OCC[N+](C)(C)C
- 1-(9Z-octadecenoyl)-N-(acetyl)-sphing-4-enine (MNXM145609; chebi:76054), C38H71NO4, charge 0, SMILES CCCCCCCC/C=C\CCCCCCCC(=O)OC[C@H](NC(C)=O)[C@H](O)/C=C/CCCCCCCCCCCCC
- 1-octadecanoyl-sn-glycero-3-phosphocholine (MNXM734086; chebi:73858), C26H54NO7P, charge 0, SMILES CCCCCCCCCCCCCCCCCC(=O)OC[C@@H](O)COP(=O)([O-])OCC[N+](C)(C)C

The same reaction in each source database:
- Rhea 38795: 1-octadecanoyl-2-(9Z-octadecenoyl)-sn-glycero-3-phosphocholine + N-(acetyl)-sphing-4-enine = 1-(9Z-octadecenoyl)-N-(acetyl)-sphing-4-enine + 1-octadecanoyl-sn-glycero-3-phosphocholine
